MNXR161270: Phospholipid: diacylglycerol acyltransferase (16:1(9Z)/20:5(5Z,8Z,11Z,14Z,17Z)/20:5(5Z,8Z,11Z,14Z,17Z))

Reaction: 1,2-Diacyl-sn-glycerol(16:1(9Z)/20:5(5Z,8Z,11Z,14Z,17Z)) (MNXM1091529) + Phosphatidylethanolamine(18:0/20:5(5Z,8Z,11Z,14Z,17Z)) (MNXM1093873) = Triacylglycerol (16:1(9Z)/20:5(5Z,8Z,11Z,14Z,17Z)/20:5(5Z,8Z,11Z,14Z,17Z)) (MNXM1094210) + 1-octadecanoyl-sn-glycero-3-phosphoethanolamine (MNXM722840)
Not balanced or not checked.
Compounds:
- 1,2-Diacyl-sn-glycerol(16:1(9Z)/20:5(5Z,8Z,11Z,14Z,17Z)) (MNXM1091529; biggM:12dgr1619Z205n3)
- Phosphatidylethanolamine(18:0/20:5(5Z,8Z,11Z,14Z,17Z)) (MNXM1093873; biggM:pe180205n3)
- Triacylglycerol (16:1(9Z)/20:5(5Z,8Z,11Z,14Z,17Z)/20:5(5Z,8Z,11Z,14Z,17Z)) (MNXM1094210; biggM:tag1619Z205n3205n3)
- 1-octadecanoyl-sn-glycero-3-phosphoethanolamine (MNXM722840; chebi:75036), C23H48NO7P, charge 0, SMILES CCCCCCCCCCCCCCCCCC(=O)OC[C@@H](O)COP(=O)([O-])OCC[NH3+]

The same reaction in each source database:
- BiGG PLDAGAT_HDE_EPA_EPA_PE_12_c (Phospholipid: diacylglycerol acyltransferase (16:1(9Z)/20:5(5Z,8Z,11Z,14Z,17Z)/20:5(5Z,8Z,11Z,14Z,17Z))): 1-Acyl-sn-glycero-3-phosphoethanolamine (n-C18:0) + Triacylglycerol (16:1(9Z)/20:5(5Z,8Z,11Z,14Z,17Z)/20:5(5Z,8Z,11Z,14Z,17Z)) = 1,2-Diacyl-sn-glycerol(16:1(9Z)/20:5(5Z,8Z,11Z,14Z,17Z)) + Phosphatidylethanolamine(18:0/20:5(5Z,8Z,11Z,14Z,17Z))
